Pathway figure: Nobiletin enhances the development and quality of bovine embryos in vitro during two key periods of embryonic genome activation
Paper: Nobiletin enhances the development and quality of bovine embryos in vitro during two key periods of embryonic genome activation. Karina Cañón-Beltrán, et al. Sci Rep. 2021;11:11796. PMC8175487, F8
Text mining of the figure suggests these Homo sapiens genes: GPX1, H3-3A, CDK2, PPARA, PDK1, GRB2

Caption: Schematic diagram illustrating the effect of nobiletin on bovine embryo development during the two EGA phases (MNEGA and MJEGA). Nobiletin a class of polymethoxylated flavone, is easily absorbed across the cytoplasmic membranes due to its structure and lipophilic nature, but the specific mechanism of action is not clear yet. Nobiletin supplementation during EGA has a positive effect on preimplantation bovine embryonic development, also increase the abundance of CDK2 (cell cycle progression), H3-3A,H3-3B (development) and GPX1 (oxidative stress) transcripts in 8-cells and 16-cells embryos. In addition, the nobiletin effect in the produced blastocysts was reflected by stimulating mitochondrial activity, decreasing the cytoplasmatic accumulation of lipids and promoting the expression of genes that regulate lipid metabolism and protect against oxidative stress. Besides, these positive responses of nobiletin on embryonic development and quality of the produced blastocysts in vitro could be modulated by activation of the AKT signaling pathway. In our study increased AKT phosphorylation might be related to the increase in the production and the expression of genes that favor the progression of the cell cycle (CDK2) and reducing lipid content (PPARα). However, further studies are needed to fully elucidate its mechanism of action in early embryos. Figure created with BioRender.com.
